# Fostemsavir tromethamine (USAN)
KEGG drug D10708
Also called: Fostemsavir trometamol; Rukobia (TN)

[Properties]
* Formula: C25H26N7O8P. C4H11NO3
* Exact mass: 704.2319
* Mol weight: 704.62

[Efficacy]
* Antiviral, gp120-directed attachment inhibitor

[Diseases]
* HIV-1 infection

[Targets]
* HIV-1 gp120

[Pathways of the targets]
* Viral genome structure (ko03230)
* Viral life cycle - HIV-1 (ko03250)
* Virion - Human immunodeficiency virus (ko03260)
* Viral protein interaction with cytokine and cytokine receptor (ko04061)
* Human immunodeficiency virus 1 infection (ko05170)

[Metabolism]
* Enzyme: CYP3A
* Transporter: ABCB1, ABCG2

[Interactions]
* Transporter inhibition: ABCG2, SLCO1B1, SLCO1B3

[Class]
* Antiviral
* DG03107  Anti-HIV agent
* Metabolizing enzyme substrate
* DG01633  CYP3A/CYP3A4 substrate
* Transporter substrate
* DG01665  ABCB1 substrate
* DG01913  ABCG2 substrate
* Transporter inhibitor
* DG02862  ABCG2 inhibitor
* DG02865  SLCO1B1 inhibitor
* DG02907  SLCO1B3 inhibitor

[Classification]
* Anatomical Therapeutic Chemical (ATC) classification > J ANTIINFECTIVES FOR SYSTEMIC USE > J05 ANTIVIRALS FOR SYSTEMIC USE > J05A DIRECT ACTING ANTIVIRALS > J05AX Other antivirals > J05AX29 Fostemsavir
* USP drug classification > Antivirals > Anti-HIV Agents, Other > Fostemsavir
* Drug groups > Antiviral > DG03107  Anti-HIV agent
* Drug groups > Metabolizing enzyme substrate > DG01633  CYP3A/CYP3A4 substrate > DG01860  Temsavir
* Drug groups > Transporter substrate > DG01665  ABCB1 substrate > DG01860  Temsavir
* Drug groups > Transporter substrate > DG01913  ABCG2 substrate > DG01860  Temsavir
* Drug groups > Transporter inhibitor > DG02862  ABCG2 inhibitor > DG01860  Temsavir
* Drug groups > Transporter inhibitor > DG02865  SLCO1B1 inhibitor > DG01860  Temsavir
* Drug groups > Transporter inhibitor > DG02907  SLCO1B3 inhibitor > DG01860  Temsavir
* Drug classes > Antiviral > DG03107  Anti-HIV agent
* Antimicrobials > Antivirals > Entry, fusion or uncoating inhibitor > HIV gp41/gp120
* New drug approvals in the USA [br08319.html] > New molecular entities and new therapeutic biological products
* New drug approvals in Europe [br08329.html] > European public assessment reports (EPAR) authorised medicine
* New drug approvals in the USA, Europe and Japan [br08328.html] > Approval dates by FDA, EMA and PMDA
* Drug metabolizing enzymes and transporters [br08309.html] > Drug metabolizing enzymes
* Drug metabolizing enzymes and transporters [br08309.html] > Drug transporters

[Comment]
* Active form of prodrug: Temsavir
* Treatment of HIV
* ATC code: J05AX29
* Chemical structure group: DG01860
* Product (DG01860): D10708<US>

[Cross-references]
* CAS: 864953-39-9
* PubChem: 254741669
